EPOR (erythropoietin receptor)
Signalling relations curated in SPIKE. Organism: Homo sapiens.

- Member of: Cytokine receptors (family); EPO-EPOR (complex)
- Upstream: JAK2 activates (+) EPOR by phosphorylation [Fisher 2003, PMID 12524467] [Berkingali 2008, PMID 18672044]
- Upstream: EPO activates (+) EPOR by physical interaction [Mao 2008, PMID 18586265]
- Interacts with: GRB2 (IP) [PMID 16713569]; PTPN1 [PMID 14527337]; PTPN6 [PMID 7228577]; GRAP (IP) [PMID 16713569]; CISH (Y2H) [PMID 17145710]; PLCG2 (Y2H) [PMID 17145710]; VAV1 (IP) [PMID 16713569]; PIK3R1 (IP) [PMID 16713569]; KIT (IP) [PMID 7545788, 16713569]; INPP5D (Y2H) [PMID 17145710]; EPO (Y2H) [PMID 17145710]; SHC1 (IP) [PMID 16713569]; SOCS2 (Y2H) [PMID 17145710]; ATXN2L (IP) [PMID 16713569]